ferric ammonium citrate
Mus musculus, Comparative Toxicogenomics Database, MeSH C013531

Ferric ammonium citrate results in increased expression of mRNA:
- Ftl1, Slc40a1 (PMID 19913091)
- Slc11a1, Slc11a2 (PMID 11054110)

Ferric ammonium citrate results in decreased expression of protein:
- Runx2, Sirt1, Sod2 (PMID 36087815)

Ferric ammonium citrate results in decreased activity of protein:
- Aco1 (PMID 18073202)
- Ireb2 (PMID 11054110)

Ferric ammonium citrate results in decreased expression of mRNA:
- Col1a1 (PMID 19735707)
- Tfrc (PMID 11054110)

Ferric ammonium citrate results in increased activity of protein:
- Aco1 (PMID 11054110)

Ferric ammonium citrate results in increased expression of protein:
- Acp5 (PMID 38081572)

Ferric ammonium citrate results in increased cleavage of protein:
- Casp3 (PMID 26318285)

Ferric ammonium citrate results in decreased phosphorylation of protein:
- Dnm1l (PMID 27481217)

Interactions in context:
- 6-chloro-2,3,4,9-tetrahydro-1H-carbazole-1-carboxamide inhibits the reaction [Niacin inhibits the reaction [ferric ammonium citrate results in increased expression of ACP5 protein]] (PMID 38081572)
- Niacin inhibits the reaction [ferric ammonium citrate results in increased expression of ACP5 protein] (PMID 38081572)
- ferric ammonium citrate inhibits the reaction [Ozone results in increased expression of ALB protein] (PMID 24862973)
- ferric ammonium citrate results in decreased expression of and results in decreased activity of ALPL protein (PMID 36087815)
- Silybin inhibits the reaction [ferric ammonium citrate results in decreased expression of and results in decreased activity of ALPL protein] (PMID 36087815)
- 1,2-bis(2-aminophenoxy)ethane N,N,N',N'-tetraacetic acid acetoxymethyl ester inhibits the reaction [ferric ammonium citrate results in increased cleavage of CASP3 protein] (PMID 27481217)
- acetylleucyl-leucyl-norleucinal inhibits the reaction [ferric ammonium citrate results in increased cleavage of CASP3 protein] (PMID 27481217)
- Deferoxamine inhibits the reaction [ferric ammonium citrate results in increased cleavage of CASP3 protein] (PMID 26318285)
- DNM1L protein mutant form inhibits the reaction [ferric ammonium citrate results in increased cleavage of CASP3 protein] (PMID 26318285)
- N-(4-aminobutyl)-5-chloro-2-naphthalenesulfonamide inhibits the reaction [ferric ammonium citrate results in increased cleavage of CASP3 protein] (PMID 27481217)
- 1,2-bis(2-aminophenoxy)ethane N,N,N',N'-tetraacetic acid acetoxymethyl ester inhibits the reaction [ferric ammonium citrate results in decreased phosphorylation of DNM1L protein] (PMID 27481217)
- acetylleucyl-leucyl-norleucinal inhibits the reaction [ferric ammonium citrate results in decreased phosphorylation of DNM1L protein] (PMID 27481217)
- Cyclosporine inhibits the reaction [ferric ammonium citrate results in decreased phosphorylation of DNM1L protein] (PMID 26318285)
- Deferoxamine inhibits the reaction [ferric ammonium citrate results in decreased phosphorylation of DNM1L protein] (PMID 26318285)
- ferric ammonium citrate results in decreased phosphorylation of and affects the localization of DNM1L protein (PMID 26318285)
- N-(4-aminobutyl)-5-chloro-2-naphthalenesulfonamide inhibits the reaction [ferric ammonium citrate results in decreased phosphorylation of DNM1L protein] (PMID 27481217)
- Tacrolimus inhibits the reaction [ferric ammonium citrate results in decreased phosphorylation of DNM1L protein] (PMID 26318285)
- SLC40A1 protein inhibits the reaction [ferric ammonium citrate results in increased expression of FTL1 mRNA] (PMID 19913091)
- ferric ammonium citrate inhibits the reaction [Ozone results in increased expression of IL1B protein] (PMID 24862973)
- ferric ammonium citrate inhibits the reaction [bathophenanthroline disulfonic acid results in decreased expression of LCN2 protein] (PMID 17350462)
- ferric ammonium citrate inhibits the reaction [Ozone results in increased expression of OGA protein] (PMID 24862973)
- 6-chloro-2,3,4,9-tetrahydro-1H-carbazole-1-carboxamide inhibits the reaction [Niacin inhibits the reaction [ferric ammonium citrate results in decreased expression of RUNX2 protein]] (PMID 38081572)
- Niacin inhibits the reaction [ferric ammonium citrate results in decreased expression of RUNX2 protein] (PMID 38081572)
- Silybin inhibits the reaction [ferric ammonium citrate results in decreased expression of RUNX2 protein] (PMID 36087815)
- 6-chloro-2,3,4,9-tetrahydro-1H-carbazole-1-carboxamide inhibits the reaction [Niacin inhibits the reaction [ferric ammonium citrate results in decreased expression of SIRT1 protein]] (PMID 38081572)
- Niacin inhibits the reaction [ferric ammonium citrate results in decreased expression of SIRT1 protein] (PMID 38081572)
- Silybin inhibits the reaction [ferric ammonium citrate results in decreased expression of SIRT1 protein] (PMID 36087815)
- 6-chloro-2,3,4,9-tetrahydro-1H-carbazole-1-carboxamide inhibits the reaction [Niacin inhibits the reaction [ferric ammonium citrate results in decreased expression of SOD2 protein]] (PMID 38081572)
- Niacin inhibits the reaction [ferric ammonium citrate results in decreased expression of SOD2 protein] (PMID 38081572)
- Silybin inhibits the reaction [ferric ammonium citrate results in decreased expression of SOD2 protein] (PMID 36087815)
- ferric ammonium citrate inhibits the reaction [Ozone results in increased expression of TNF protein] (PMID 24862973)

Effects on cell and tissue processes:
- 1,2-bis(2-aminophenoxy)ethane N,N,N',N'-tetraacetic acid acetoxymethyl ester inhibits the reaction [ferric ammonium citrate results in increased activation of cysteine-type endopeptidase activity], in Hippocampus, Neurons, Cell Line (PMID 27481217)
- acetylleucyl-leucyl-norleucinal inhibits the reaction [ferric ammonium citrate results in increased activation of cysteine-type endopeptidase activity], in Hippocampus, Neurons, Cell Line (PMID 27481217)
- Deferoxamine inhibits the reaction [ferric ammonium citrate results in increased activation of cysteine-type endopeptidase activity], in Hippocampus, Neurons, Cell Line (PMID 27481217)
- ferric ammonium citrate results in increased activation of cysteine-type endopeptidase activity, in Hippocampus, Neurons, Cell Line (PMID 27481217)
- [ferric ammonium citrate results in increased positive regulation of cytosolic calcium ion concentration] which results in increased activation of cysteine-type endopeptidase activity, in Hippocampus, Neurons, Cell Line (PMID 27481217)
- [[ferric ammonium citrate results in increased positive regulation of cytosolic calcium ion concentration] which results in increased activation of cysteine-type endopeptidase activity] which results in increased positive regulation of phosphoprotein phosphatase activity, in Hippocampus, Neurons, Cell Line (PMID 27481217)
- 6-chloro-2,3,4,9-tetrahydro-1H-carbazole-1-carboxamide inhibits the reaction [Niacin inhibits the reaction [ferric ammonium citrate results in decreased alkaline phosphatase activity]], in Skull, Osteoblasts, Cell Line (PMID 38081572)
- ferric ammonium citrate results in decreased alkaline phosphatase activity, in Skull, Osteoblasts, Cell Line (PMID 38081572)
- Niacin inhibits the reaction [ferric ammonium citrate results in decreased alkaline phosphatase activity], in Skull, Osteoblasts, Cell Line (PMID 38081572)
- ferric ammonium citrate results in increased apoptotic process, in Hippocampus, Cell Line, Transformed (PMID 26318285)
- 6-chloro-2,3,4,9-tetrahydro-1H-carbazole-1-carboxamide inhibits the reaction [Niacin inhibits the reaction [ferric ammonium citrate results in decreased bone mineralization]], in Skull, Osteoblasts, Cell Line (PMID 38081572)
- ferric ammonium citrate results in decreased bone mineralization, in Skull, Osteoblasts, Cell Line (PMID 38081572)
- Niacin inhibits the reaction [ferric ammonium citrate results in decreased bone mineralization], in Skull, Osteoblasts, Cell Line (PMID 38081572)
- Cyclosporine inhibits the reaction [ferric ammonium citrate results in decreased cell population proliferation], in Hippocampus, Cell Line, Transformed (PMID 26318285)
- Deferoxamine inhibits the reaction [ferric ammonium citrate results in decreased cell population proliferation], in Hippocampus, Cell Line, Transformed (PMID 26318285)
- ferric ammonium citrate results in decreased cell population proliferation, in Hippocampus, Cell Line, Transformed (PMID 26318285)
- Tacrolimus inhibits the reaction [ferric ammonium citrate results in decreased cell population proliferation], in Hippocampus, Cell Line, Transformed (PMID 26318285)
- 6-chloro-2,3,4,9-tetrahydro-1H-carbazole-1-carboxamide inhibits the reaction [Niacin inhibits the reaction [ferric ammonium citrate results in decreased cellular metabolic process]], in Skull, Osteoblasts, Cell Line (PMID 38081572)
- ferric ammonium citrate results in decreased cellular metabolic process, in Skull, Osteoblasts, Cell Line (PMID 38081572)
- Niacin inhibits the reaction [ferric ammonium citrate results in decreased cellular metabolic process], in Skull, Osteoblasts, Cell Line (PMID 38081572)
- ferric ammonium citrate inhibits the reaction [[Ozone results in increased cellular response to external biotic stimulus] which results in increased susceptibility to Methacholine Compounds] (PMID 24862973)
- 6-chloro-2,3,4,9-tetrahydro-1H-carbazole-1-carboxamide inhibits the reaction [Niacin inhibits the reaction [[ferric ammonium citrate results in increased detection of oxidative stress] which results in increased abundance of 5-(6'-triphenylphosphoniumhexyl)-5,6-dihydro-6-phenyl-3,8-phenanthridinediammine]], in Skull, Osteoblasts, Cell Line, Mitochondria (PMID 38081572)
- 6-chloro-2,3,4,9-tetrahydro-1H-carbazole-1-carboxamide inhibits the reaction [Niacin inhibits the reaction [[ferric ammonium citrate results in increased detection of oxidative stress] which results in increased abundance of Malondialdehyde]], in Skull, Osteoblasts, Cell Line (PMID 38081572)
- 6-chloro-2,3,4,9-tetrahydro-1H-carbazole-1-carboxamide inhibits the reaction [Niacin inhibits the reaction [[ferric ammonium citrate results in increased detection of oxidative stress] which results in increased abundance of Reactive Oxygen Species]], in Skull, Osteoblasts, Cell Line, Intracellular Space (PMID 38081572)
- ferric ammonium citrate results in increased detection of oxidative stress, in Skull, Osteoblasts, Cell Line (PMID 38081572)
- [ferric ammonium citrate results in increased detection of oxidative stress] which results in increased abundance of 5-(6'-triphenylphosphoniumhexyl)-5,6-dihydro-6-phenyl-3,8-phenanthridinediammine, in Skull, Osteoblasts, Cell Line, Mitochondria (PMID 38081572)
- [ferric ammonium citrate results in increased detection of oxidative stress] which results in increased abundance of Malondialdehyde, in Skull, Osteoblasts, Cell Line (PMID 38081572)
- [ferric ammonium citrate results in increased detection of oxidative stress] which results in increased abundance of Reactive Oxygen Species, in Skull, Osteoblasts, Cell Line, Intracellular Space (PMID 38081572)
- Niacin inhibits the reaction [[ferric ammonium citrate results in increased detection of oxidative stress] which results in increased abundance of 5-(6'-triphenylphosphoniumhexyl)-5,6-dihydro-6-phenyl-3,8-phenanthridinediammine], in Skull, Osteoblasts, Cell Line, Mitochondria (PMID 38081572)
- Niacin inhibits the reaction [[ferric ammonium citrate results in increased detection of oxidative stress] which results in increased abundance of Malondialdehyde], in Skull, Osteoblasts, Cell Line (PMID 38081572)
- Niacin inhibits the reaction [[ferric ammonium citrate results in increased detection of oxidative stress] which results in increased abundance of Reactive Oxygen Species], in Skull, Osteoblasts, Cell Line, Intracellular Space (PMID 38081572)
- ferric ammonium citrate inhibits the reaction [Ozone results in increased inflammatory response], in Lung (PMID 24862973)
- ferric ammonium citrate affects iron ion homeostasis, in Liver (PMID 24862973)
- ferric ammonium citrate affects iron ion homeostasis, in Lung (PMID 24862973)
- [Ozone co-treated with ferric ammonium citrate] affects iron ion homeostasis, in Liver (PMID 24862973)
- 6-chloro-2,3,4,9-tetrahydro-1H-carbazole-1-carboxamide inhibits the reaction [Niacin inhibits the reaction [[ferric ammonium citrate affects regulation of mitochondrial membrane potential] which results in increased mitochondrial depolarization]], in Skull, Osteoblasts, Cell Line, Mitochondria (PMID 38081572)
- 6-chloro-2,3,4,9-tetrahydro-1H-carbazole-1-carboxamide inhibits the reaction [Niacin inhibits the reaction [ferric ammonium citrate results in increased mitochondrial depolarization]], in Skull, Osteoblasts, Cell Line, Mitochondria (PMID 38081572)
- [ferric ammonium citrate affects regulation of mitochondrial membrane potential] which results in increased mitochondrial depolarization, in Skull, Osteoblasts, Cell Line, Mitochondria (PMID 38081572)
- ferric ammonium citrate results in increased mitochondrial depolarization, in Skull, Osteoblasts, Cell Line, Mitochondria (PMID 38081572)
- Niacin inhibits the reaction [[ferric ammonium citrate affects regulation of mitochondrial membrane potential] which results in increased mitochondrial depolarization], in Skull, Osteoblasts, Cell Line, Mitochondria (PMID 38081572)
- Niacin inhibits the reaction [ferric ammonium citrate results in increased mitochondrial depolarization], in Skull, Osteoblasts, Cell Line, Mitochondria (PMID 38081572)
- 1,2-bis(2-aminophenoxy)ethane N,N,N',N'-tetraacetic acid acetoxymethyl ester inhibits the reaction [ferric ammonium citrate results in increased mitochondrial fragmentation involved in apoptotic process], in Hippocampus, Neurons, Cell Line (PMID 27481217)
- acetylleucyl-leucyl-norleucinal inhibits the reaction [ferric ammonium citrate results in increased mitochondrial fragmentation involved in apoptotic process], in Hippocampus, Neurons, Cell Line (PMID 27481217)
- ferric ammonium citrate results in increased mitochondrial fragmentation involved in apoptotic process, in Hippocampus, Neurons, Cell Line (PMID 27481217)
- N-(4-aminobutyl)-5-chloro-2-naphthalenesulfonamide inhibits the reaction [ferric ammonium citrate results in increased mitochondrial fragmentation involved in apoptotic process], in Hippocampus, Neurons, Cell Line (PMID 27481217)
- Cyclosporine inhibits the reaction [ferric ammonium citrate results in decreased mitochondrion organization], in Hippocampus, Cell Line, Transformed (PMID 26318285)
- Deferoxamine inhibits the reaction [ferric ammonium citrate results in decreased mitochondrion organization], in Hippocampus, Cell Line, Transformed (PMID 26318285)
- DNM1L protein mutant form inhibits the reaction [ferric ammonium citrate results in decreased mitochondrion organization], in Hippocampus, Cell Line, Transformed (PMID 26318285)
- ferric ammonium citrate results in decreased mitochondrion organization, in Hippocampus, Cell Line, Transformed (PMID 26318285)
- Tacrolimus inhibits the reaction [ferric ammonium citrate results in decreased mitochondrion organization], in Hippocampus, Cell Line, Transformed (PMID 26318285)
- ferric ammonium citrate inhibits the reaction [Ozone results in increased neutrophil migration], in Lung (PMID 24862973)
- Deferoxamine inhibits the reaction [ferric ammonium citrate results in increased positive regulation of cytosolic calcium ion concentration], in Hippocampus, Neurons, Cell Line (PMID 27481217)
- ferric ammonium citrate results in increased positive regulation of cytosolic calcium ion concentration, in Hippocampus, Neurons, Cell Line (PMID 27481217)
- 1,2-bis(2-aminophenoxy)ethane N,N,N',N'-tetraacetic acid acetoxymethyl ester inhibits the reaction [ferric ammonium citrate results in increased positive regulation of neuron apoptotic process], in Hippocampus, Neurons, Cell Line (PMID 27481217)
- acetylleucyl-leucyl-norleucinal inhibits the reaction [ferric ammonium citrate results in increased positive regulation of neuron apoptotic process], in Hippocampus, Neurons, Cell Line (PMID 27481217)
- ferric ammonium citrate results in increased positive regulation of neuron apoptotic process, in Hippocampus, Neurons, Cell Line (PMID 27481217)
- N-(4-aminobutyl)-5-chloro-2-naphthalenesulfonamide inhibits the reaction [ferric ammonium citrate results in increased positive regulation of neuron apoptotic process], in Hippocampus, Neurons, Cell Line (PMID 27481217)
- 1,2-bis(2-aminophenoxy)ethane N,N,N',N'-tetraacetic acid acetoxymethyl ester inhibits the reaction [ferric ammonium citrate results in increased positive regulation of phosphoprotein phosphatase activity], in Hippocampus, Neurons, Cell Line (PMID 27481217)
- acetylleucyl-leucyl-norleucinal inhibits the reaction [ferric ammonium citrate results in increased positive regulation of phosphoprotein phosphatase activity], in Hippocampus, Neurons, Cell Line (PMID 27481217)
- Cyclosporine inhibits the reaction [ferric ammonium citrate results in increased positive regulation of phosphoprotein phosphatase activity], in Hippocampus, Neurons, Cell Line (PMID 27481217)
- ferric ammonium citrate results in increased positive regulation of phosphoprotein phosphatase activity, in Hippocampus, Neurons, Cell Line (PMID 27481217)
- N-(4-aminobutyl)-5-chloro-2-naphthalenesulfonamide inhibits the reaction [ferric ammonium citrate results in increased positive regulation of phosphoprotein phosphatase activity], in Hippocampus, Neurons, Cell Line (PMID 27481217)
- Tacrolimus inhibits the reaction [ferric ammonium citrate results in increased positive regulation of phosphoprotein phosphatase activity], in Hippocampus, Neurons, Cell Line (PMID 27481217)
- ferric ammonium citrate results in increased reactive oxygen species biosynthetic process, in Skull, Osteoblasts, Cell Line (PMID 36087815)
- Silybin inhibits the reaction [ferric ammonium citrate results in increased reactive oxygen species biosynthetic process], in Skull, Osteoblasts, Cell Line (PMID 36087815)
- ferric ammonium citrate affects regulation of mitochondrial membrane potential, in Skull, Osteoblasts, Cell Line, Mitochondria (PMID 38081572)
- ferric ammonium citrate inhibits the reaction [Ozone promotes the reaction [Methacholine Compounds results in decreased respiratory system process]], in Lung (PMID 24862973)
- 6-chloro-2,3,4,9-tetrahydro-1H-carbazole-1-carboxamide inhibits the reaction [Niacin inhibits the reaction [ferric ammonium citrate results in decreased superoxide dismutase activity]], in Skull, Osteoblasts, Cell Line (PMID 38081572)
- ferric ammonium citrate results in decreased superoxide dismutase activity, in Skull, Osteoblasts, Cell Line (PMID 38081572)
- Niacin inhibits the reaction [ferric ammonium citrate results in decreased superoxide dismutase activity], in Skull, Osteoblasts, Cell Line (PMID 38081572)
